Regulon: GntR regulon
Species: Burkholderia phymatum STM815
Database: RegPrecise 3
Biological process: Gluconate utilization
Effector: Gluconate
Regulator family: LacI
Regulator locus tag: Bphy_5547
Regulog: GntR - Burkholderia
Regulator type: Transcription factor
Regulation mode: repressor
Size: 4 genes in 2 operons
Method: comparative genomics reconstruction; positions are relative to the first gene's start codon

Regulated operons:
- gntR. Sites: CCGAGACAGCGCTGTCTCAG at -129 (score 6.7); TTGAGACAGCGCTATCCTAA at -27 (score 6.2). Genes: gntR (Bphy_5547): Gluconate utilization transcriptional regulator GntR, LacI family.
- gntK-gntP-gntO. Sites: TTAGGATAGCGCTGTCTCAA at -137 (score 6.2); CTGAGACAGCGCTGTCTCGG at -35 (score 6.7). Genes: gntK (Bphy_5548): Thermoresistant gluconokinase (EC 2.7.1.12); gntP (Bphy_5549): Predicted gluconate permease; gntO (Bphy_5550): Predicted gluconate specific outer membrane porin.
